EC 3.5.99.7: 1-aminocyclopropane-1-carboxylate deaminase (BRENDA) (part 5 of 6)
Reaction: 1-aminocyclopropane-1-carboxylate + H2O = 2-oxobutanoate + NH3

Protein in Paraburkholderia phymatum: acdS (B2JYI5) [Onofre-Lemus 2009]
Substrates and products in Paraburkholderia phymatum: 1-aminocyclopropane-1-carboxylate + H2O -> 2-oxobutanoate + NH3 [Onofre-Lemus 2009]
Cofactors in Paraburkholderia phymatum: pyridoxal 5'-phosphate [Onofre-Lemus 2009]
Names used in Paraburkholderia phymatum: ACC deaminase [Onofre-Lemus 2009]

Protein in Paraburkholderia silvatlantica: acdS (B8R7S5) [Onofre-Lemus 2009]
Substrates and products in Paraburkholderia silvatlantica: 1-aminocyclopropane-1-carboxylate + H2O -> 2-oxobutanoate + NH3 [Onofre-Lemus 2009]
Cofactors in Paraburkholderia silvatlantica: pyridoxal 5'-phosphate [Onofre-Lemus 2009]
Names used in Paraburkholderia silvatlantica: ACC deaminase [Onofre-Lemus 2009]

Protein in Paraburkholderia terricola: acdS (B8R7S7) [Onofre-Lemus 2009]
Substrates and products in Paraburkholderia terricola: 1-aminocyclopropane-1-carboxylate + H2O -> 2-oxobutanoate + NH3 [Onofre-Lemus 2009]
Cofactors in Paraburkholderia terricola: pyridoxal 5'-phosphate [Onofre-Lemus 2009]
Names used in Paraburkholderia terricola: ACC deaminase [Onofre-Lemus 2009]

Protein in Paraburkholderia tuberum / Trinickia caryophylli: studied in [Onofre-Lemus 2009]
Substrates and products in Paraburkholderia tuberum / Trinickia caryophylli: 1-aminocyclopropane-1-carboxylate + H2O -> 2-oxobutanoate + NH3 [Onofre-Lemus 2009]
Cofactors in Paraburkholderia tuberum / Trinickia caryophylli: pyridoxal 5'-phosphate [Onofre-Lemus 2009]
Names used in Paraburkholderia tuberum / Trinickia caryophylli: ACC deaminase [Onofre-Lemus 2009]

Protein in Paraburkholderia unamae: acdS (B8R7S8) [Onofre-Lemus 2009]
Substrates and products in Paraburkholderia unamae: 1-aminocyclopropane-1-carboxylate + H2O -> 2-oxobutanoate + NH3 [Onofre-Lemus 2009]
Cofactors in Paraburkholderia unamae: pyridoxal 5'-phosphate [Onofre-Lemus 2009]
Names used in Paraburkholderia unamae: ACC deaminase [Onofre-Lemus 2009]

Protein in Paraburkholderia xenovorans: acdS (B8R7T2) [Onofre-Lemus 2009]
Substrates and products in Paraburkholderia xenovorans: 1-aminocyclopropane-1-carboxylate + H2O -> 2-oxobutanoate + NH3 [Onofre-Lemus 2009]
Cofactors in Paraburkholderia xenovorans: pyridoxal 5'-phosphate [Onofre-Lemus 2009]
Names used in Paraburkholderia xenovorans: ACC deaminase [Onofre-Lemus 2009]

Protein in Citrobacter koseri: strain J120 [Shahzad 2010]
Substrates and products in Citrobacter koseri: 1-aminocyclopropane-1-carboxylate + H2O -> 2-oxobutanoate + NH3 [Shahzad 2010]
Function in Citrobacter koseri: physiological function (inoculation of Mesorhizobium ciceri with the bacterial isolate exhibiting ACC-deaminase activity results in an increase in root weight, shoot weight, number of pods and grain yield) [Shahzad 2010]
Names used in Citrobacter koseri: ACC-deaminase [Shahzad 2010]

Protein in Pluralibacter gergoviae: studied in [Shahzad 2010]
Substrates and products in Pluralibacter gergoviae: 1-aminocyclopropane-1-carboxylate + H2O -> 2-oxobutanoate + NH3 [Shahzad 2010]
Function in Pluralibacter gergoviae: physiological function (inoculation of Mesorhizobium ciceri with the bacterial isolate exhibiting ACC-deaminase activity results in an increase in root weight, shoot weight, number of pods and grain yield) [Shahzad 2010]
Names used in Pluralibacter gergoviae: ACC-deaminase [Shahzad 2010]

Protein in Pseudomonas entomophila: acdS (C3VP48) [Kamala-Kannan 2010]
Substrates and products in Pseudomonas entomophila: 1-aminocyclopropane-1-carboxylate + H2O -> 2-oxobutanoate + NH3 [Kamala-Kannan 2010]
Function in Pseudomonas entomophila: physiological function (ACC deaminase cleaves the ethylene precursor 1-aminocyclopropane-1-carboxylate into 2-oxobutanoate and ammonia. The decreased level of ethylene allows the plant to be more resistant to a wide environmental stress including plant pathogens) [Kamala-Kannan 2010]
Names used in Pseudomonas entomophila: ACC deaminase [Kamala-Kannan 2010]

Protein in Bradyrhizobium japonicum USDA 110: acdS (Q89XR6) [Nascimento 2014]
Natural substrates and products in Bradyrhizobium japonicum USDA 110: 1-aminocyclopropane-1-carboxylate + H2O -> 2-oxobutanoate + NH3 [Nascimento 2014]
Substrates and products in Bradyrhizobium japonicum USDA 110: D-serine + H2O -> ? [Nascimento 2014]; beta-chloro-D-alanine is not a functional substrate [Nascimento 2014]

Protein in Variovorax paradoxus: studied in [Wang 2016]
Function in Variovorax paradoxus: physiological function (the rhizosphere bacterium containing 1-aminocyclopropane-1-carboxylate deaminase increases growth and photosynthesis of pea (Pisum sativum cv. Alderman) plants under salt stress by limiting Na+ accumulation. When pea is grown with 70 and 130 mM NaCl, the ACC-deaminase containing rhizobacterium Variovorax paradoxus strain 5C-2 increases total biomass by 25 and 54% respectively. Nutrient flow modelling shows that Variovorax paradoxus strain 5C-2 increases K uptake and root to shoot K flow, but decreases Na flow and increases Na deposition in roots. Thus, shoot K+:Na+ ratio increases following Variovorax paradoxus 5C-2 inoculation. At 70 and 130 mM NaCl, rhizobacterial inoculation decreases stomatal resistance by 14 and 31%and decreases xylem balancing pressure by 7 and 21%, respectively. Furthermore, rhizobacterial inoculation improves photosynthetic efficiency (Fv/Fm) by 12 and 19% and increases maximal electron transport rate (ETR) by 18 and 22% at 70 and 130 mM NaCl, respectively) [Wang 2016]
Application in Variovorax paradoxus: agriculture (ACC deaminase containing rhizobacterium Variovorax paradoxus strain 5C-2 mitigates salt stress by improving water relations, ion homeostasis and photosynthesis of pea plants, and may provide an economic means of promoting growth of plants exposed to salt stress) [Wang 2016]
Names used in Variovorax paradoxus: ACC deaminase [Wang 2016]

Protein in Amycolatopsis methanolica 239: A0A076MQB4 [Ekimova 2015]
Natural substrates and products in Amycolatopsis methanolica 239: 1-aminocyclopropane-1-carboxylate + H2O -> 2-oxobutanoate + NH3 [Ekimova 2015]
Substrates and products in Amycolatopsis methanolica 239: 1-aminocyclopropane-1-carboxylate + H2O -> 2-oxobutanoate + NH3 (high substrate specificity of enzyme ACCD) [Ekimova 2015]; ACC deaminase activity is detected by the following three methods: 2-oxobutyrate production in the coupled reaction with lactate dehydrogenase and NADH, 2-oxobutyrate production by the colorimetric method, and production of ammonium ions in the coupled reaction with glutamate dehydrogenase [Ekimova 2015]

Protein in Pseudomonas: migulae A0A1H5L0M7; migulae 8R6 A0A1H5L0M7 [Gamalero 2017]
Function in Pseudomonas: physiological function the 1-aminocyclopropane-1-carboxylate (ACC) deaminase-expressing endophyte Pseudomonas migulae strain 8R6 increases Catharanthus roseus plant resistance to flavescence Doree phytoplasma infection. Flavescence doree is an epidemic yellows disease of grapevine, caused by a phytoplasma (FDP). Pseudomonas migulae strain 8R6 cells are found in the shoot, while they are completely absent or under the detection limit in leaves and roots. The bacterial strain 8R6, as well as its mutant lacking the ACC deaminase activity, does not promote the growth of either the infected or uninfected plants Pseudomonas migulae [Gamalero 2017]
Variants in Pseudomonas: construction of a mutant Pseudomonas migulae strain 8R6 lacking the ACC deaminase activity. The bacterial wild-type strain 8R and its mutant lacking the ACC deaminase activity do not promote the growth of either the infected or uninfected plants Pseudomonas migulae [Gamalero 2017]
Names used in Pseudomonas: ACC deaminase Pseudomonas migulae AcdS Pseudomonas migulae [Gamalero 2017]

Protein in Cladophialophora carrionii: A0A1C1D144 [Pramanik 2022]
Molecular weight in Cladophialophora carrionii: 39300 Da [Pramanik 2022]
pI in Cladophialophora carrionii: 6.56 [Pramanik 2022]
Names used in Cladophialophora carrionii: ACCD [Pramanik 2022]

Protein in Colletotrichum aenigma: studied in [Pramanik 2022]
Molecular weight in Colletotrichum aenigma: 39550 Da [Pramanik 2022]
pI in Colletotrichum aenigma: 6.01 [Pramanik 2022]
Names used in Colletotrichum aenigma: ACCD [Pramanik 2022]

Protein in Colletotrichum sidae: A0A4R8T2V7 [Pramanik 2022]
Molecular weight in Colletotrichum sidae: 33020 Da [Pramanik 2022]
pI in Colletotrichum sidae: 5.55 [Pramanik 2022]
Names used in Colletotrichum sidae: ACCD [Pramanik 2022]

Protein in Colletotrichum viniferum: studied in [Pramanik 2022]
Molecular weight in Colletotrichum viniferum: 39660 Da [Pramanik 2022]
pI in Colletotrichum viniferum: 5.95 [Pramanik 2022]
Names used in Colletotrichum viniferum: ACCD [Pramanik 2022]

Protein in Fusarium oxysporum f. sp. cubense: A0A559L0P3 [Pramanik 2022]
Molecular weight in Fusarium oxysporum f. sp. cubense: 35920 Da [Pramanik 2022]
pI in Fusarium oxysporum f. sp. cubense: 6.55 [Pramanik 2022]
Names used in Fusarium oxysporum f. sp. cubense: ACCD [Pramanik 2022]

Protein in Lachnellula occidentalis: A0A8H8S211 [Pramanik 2022]
Molecular weight in Lachnellula occidentalis: 38760 Da [Pramanik 2022]
pI in Lachnellula occidentalis: 8.78 [Pramanik 2022]
Names used in Lachnellula occidentalis: ACCD [Pramanik 2022]

Protein in Lachnellula suecica: A0A8T9CEA0 [Pramanik 2022]
Molecular weight in Lachnellula suecica: 16180 Da [Pramanik 2022]
pI in Lachnellula suecica: 4.76 [Pramanik 2022]
Names used in Lachnellula suecica: ACCD [Pramanik 2022]

Protein in Lasiodiplodia theobromae: A0A5N5CUE7 [Pramanik 2022]
Molecular weight in Lasiodiplodia theobromae: 36630 Da [Pramanik 2022]
pI in Lasiodiplodia theobromae: 5.65 [Pramanik 2022]
Names used in Lasiodiplodia theobromae: ACCD [Pramanik 2022]

Protein in Metarhizium anisopliae: studied in [Pramanik 2022]
Molecular weight in Metarhizium anisopliae: 38510 Da [Pramanik 2022]
pI in Metarhizium anisopliae: 6.85 [Pramanik 2022]
Names used in Metarhizium anisopliae: ACCD [Pramanik 2022]

Protein in Metarhizium brunneum: acdS (A0A7D5UR90) [Pramanik 2022]
Molecular weight in Metarhizium brunneum: 38920 Da [Pramanik 2022]
pI in Metarhizium brunneum: 7.2 [Pramanik 2022]
Names used in Metarhizium brunneum: ACCD [Pramanik 2022]

Protein in Mycena galopus: studied in [Pramanik 2022]
Molecular weight in Mycena galopus: 37690 Da [Pramanik 2022]
pI in Mycena galopus: 6.01 [Pramanik 2022]
Names used in Mycena galopus: ACCD [Pramanik 2022]

Protein in Trichoderma guizhouense: A0A1T3CJP8 [Pramanik 2022]
Molecular weight in Trichoderma guizhouense: 36640 Da [Pramanik 2022]
pI in Trichoderma guizhouense: 5.77 [Pramanik 2022]
Names used in Trichoderma guizhouense: ACCD [Pramanik 2022]

Protein in Trichoderma parareesei: A0A2H2ZBS1 [Pramanik 2022]
Molecular weight in Trichoderma parareesei: 37870 Da [Pramanik 2022]
pI in Trichoderma parareesei: 5.94 [Pramanik 2022]
Names used in Trichoderma parareesei: ACCD [Pramanik 2022]

Protein in Trichoderma reesei: A0A024S4D8 [Pramanik 2022]
Molecular weight in Trichoderma reesei: 38000 Da [Pramanik 2022]
pI in Trichoderma reesei: 5.64 [Pramanik 2022]
Names used in Trichoderma reesei: ACCD [Pramanik 2022]

Protein in Pseudomonas sp. 3F2: studied in [Penrose 1997]
Natural substrates and products in Pseudomonas sp. 3F2: 1-aminocyclopropane-1-carboxylate + H2O -> 2-oxobutanoate + NH3 (the enzyme catalyzes the hydrolytic cleavage of 1-aminocyclopropane-1-carboxylate, the immediate precursor of ethylene, and is therefore an inhibitor of ethylene biosynthesis) [Penrose 1997]
Substrates and products in Pseudomonas sp. 3F2: 1-aminocyclopropane-1-carboxylate + H2O -> 2-oxobutanoate + NH3 [Penrose 1997]

Application in unnamed organism: agriculture rapid procedure for isolation of the 1-aminocyclopropane-1-carboxylic acid deaminase-containig bacteria Rhizobium spp. [Penrose 2003]
Organism in unnamed organism: Rhizobium spp. [Ma 2003a, Penrose 2003]; enzyme can be induced by the substrate [Ma 2003a]

Protein in Achromobacter xylosoxidans: studied in [Belimov 2002]
Substrates and products in Achromobacter xylosoxidans: 1-aminocyclopropane-1-carboxylate + H2O -> 2-oxobutanoate + NH3 [Belimov 2002]
Application in Achromobacter xylosoxidans: agriculture (increase of root elongation by 1-aminocyclopropane-1-carboxylic acid using bacteria depends significantly on nutrient status of the plant) [Belimov 2002]

Protein in Azospirillum lipoferum 4B: acdS (Q1G755) (gene acdS) [Prigent-Combaret 2008]
Natural substrates and products in Azospirillum lipoferum 4B: 1-aminocyclopropane-1-carboxylate + H2O -> 2-oxobutyrate + NH3 (deamination of the ethylene precursor in plants, regulation of enzyme activity involving the lrp-like leucine-responsive regulatory gene, called acdR, overview) [Prigent-Combaret 2008]
Substrates and products in Azospirillum lipoferum 4B: 1-aminocyclopropane-1-carboxylate + H2O -> 2-oxobutyrate + NH3 [Prigent-Combaret 2008]

Protein in Pseudomonas fluorescens AM3: studied in [Shaharoona 2007]
Natural substrates and products in Pseudomonas fluorescens AM3: 1-aminocyclopropane-1-carboxylate + H2O -> 2-oxobutyrate + NH3 (the enzyme converts the precursor of ethylene production to 2-oxobutanoate and abolishes the response to ethylene in etiolated pea seedlings, which occurs after application of 1-aminocyclopropane-1-carboxylate in absence of the ACC deaminase, overview) [Shaharoona 2007]
Substrates and products in Pseudomonas fluorescens AM3: 1-aminocyclopropane-1-carboxylate + H2O -> 2-oxobutyrate + NH3 [Shaharoona 2007]

Protein in Pseudomonas putida UW4 AcdS+: studied in [Gamalero 2008]
Natural substrates and products in Pseudomonas putida UW4 AcdS+: 1-aminocyclopropane-1-carboxylate + H2O -> alpha-ketobutyrate + NH3 (lowering the phytohormone ethylene levels in plants) [Gamalero 2008]; mycorrhizal colonization, as well as arbuscule abundance, is significantly stimulated by Pseudomonas putida UW4 AcdS+, but not by the AcdS mutant, on cucumber. [Gamalero 2008]

Protein in Capsicum annuum: isolated from West Coast soil of Yellow Sea, Incheon, South Korea [Siddikee 2011]
Activators (+) in Capsicum annuum: inoculation with Brevibacterium iodinum strain RS16, Bacillus licheniformis strain RS656, and Zhihengliuela alba strain RS111 for two h exposure of 100, 150 and 200 mM NaCl stress on 8 day old red pepper seedlings show a significant increase in ethylene productions, phenotypes, overview [Siddikee 2011]
Names used in Capsicum annuum: ACC deaminase [Siddikee 2011]

Protein in Pseudomonas marginalis: inoculation of Pisum sativum [Safronova 2006]
Application in Pseudomonas marginalis: agriculture (inoculation of Pisum sativum with bacteria expressing enzyme stimulates root growth and increases shoot biomass in non-polluted and Cd-supplemented soils, depending on genotype of host plant) [Safronova 2006]

Protein in Rhodococcus sp.: inoculation of Pisum sativum [Safronova 2006]
Application in Rhodococcus sp.: agriculture (expression of enzyme in Pisum sativum stimulates root growth and increases root and shoot biomass in non-polluted soils, depending on genotype of host plant. No effect in presence of Cd2+) [Safronova 2006]

Protein in Burkholderia cepacia ATCC 25416: acdS (B8R7S1) [Onofre-Lemus 2009]
Substrates and products in Burkholderia cepacia ATCC 25416: 1-aminocyclopropane-1-carboxylate + H2O -> 2-oxobutanoate + NH3 [Onofre-Lemus 2009]

Protein in Burkholderia stabilis LMG 14294: acdS (B8R7T9) [Onofre-Lemus 2009]
Substrates and products in Burkholderia stabilis LMG 14294: 1-aminocyclopropane-1-carboxylate + H2O -> 2-oxobutanoate + NH3 [Onofre-Lemus 2009]

Protein in Paraburkholderia caledonica LMG 19076: acdS (B8R7R9) [Onofre-Lemus 2009]
Substrates and products in Paraburkholderia caledonica LMG 19076: 1-aminocyclopropane-1-carboxylate + H2O -> 2-oxobutanoate + NH3 [Onofre-Lemus 2009]

Protein in Paraburkholderia caribensis MWAP64: acdS (B8R7T5) [Onofre-Lemus 2009]
Substrates and products in Paraburkholderia caribensis MWAP64: 1-aminocyclopropane-1-carboxylate + H2O -> 2-oxobutanoate + NH3 [Onofre-Lemus 2009]

Protein in Paraburkholderia fungorum LMG 16225: acdS (B8R7T6) [Onofre-Lemus 2009]
Substrates and products in Paraburkholderia fungorum LMG 16225: 1-aminocyclopropane-1-carboxylate + H2O -> 2-oxobutanoate + NH3 [Onofre-Lemus 2009]

Protein in Paraburkholderia graminis C4D1: acdS (B8R7S2) [Onofre-Lemus 2009]
Substrates and products in Paraburkholderia graminis C4D1: 1-aminocyclopropane-1-carboxylate + H2O -> 2-oxobutanoate + NH3 [Onofre-Lemus 2009]

Protein in Paraburkholderia phenoliruptrix LMG 22037: acdS (B8R7S3) [Onofre-Lemus 2009]
Substrates and products in Paraburkholderia phenoliruptrix LMG 22037: 1-aminocyclopropane-1-carboxylate + H2O -> 2-oxobutanoate + NH3 [Onofre-Lemus 2009]

Protein in Paraburkholderia phymatum STM815: acdS (B2JYI5) [Onofre-Lemus 2009]
Substrates and products in Paraburkholderia phymatum STM815: 1-aminocyclopropane-1-carboxylate + H2O -> 2-oxobutanoate + NH3 [Onofre-Lemus 2009]

Protein in Paraburkholderia phytofirmans PsJN: acdS (B2TBV3) [Onofre-Lemus 2009]
Substrates and products in Paraburkholderia phytofirmans PsJN: 1-aminocyclopropane-1-carboxylate + H2O -> 2-oxobutanoate + NH3 [Onofre-Lemus 2009]

Protein in Paraburkholderia terricola LMG 20594: acdS (B8R7S7) [Onofre-Lemus 2009]
Substrates and products in Paraburkholderia terricola LMG 20594: 1-aminocyclopropane-1-carboxylate + H2O -> 2-oxobutanoate + NH3 [Onofre-Lemus 2009]

Protein in Paraburkholderia tuberum STM678 / Trinickia caryophylli LMG 2155: studied in [Onofre-Lemus 2009]
Substrates and products in Paraburkholderia tuberum STM678 / Trinickia caryophylli LMG 2155: 1-aminocyclopropane-1-carboxylate + H2O -> 2-oxobutanoate + NH3 [Onofre-Lemus 2009]

Protein in Pluralibacter gergoviae J107 / Pseudomonas fluorescens J108: studied in [Shahzad 2010]
Substrates and products in Pluralibacter gergoviae J107 / Pseudomonas fluorescens J108: 1-aminocyclopropane-1-carboxylate + H2O -> 2-oxobutanoate + NH3 [Shahzad 2010]

Protein in Trichoderma asperellum T203: D3U2Q8 [Viterbo 2010]
Substrates and products in Trichoderma asperellum T203: 1-aminocyclopropane-1-carboxylate + H2O -> 2-oxobutanoate + NH3 [Viterbo 2010]

Protein in Agrobacterium tumefaciens YH-2: studied in [Hao 2010]
Substrates and products in Agrobacterium tumefaciens YH-2: 1-aminocyclopropane-1-carboxylate + H2O -> 2-oxobutanoate + NH3 [Hao 2010]

Protein in Pseudomonas entomophila PS-PJH: acdS (C3VP48) [Kamala-Kannan 2010]
Substrates and products in Pseudomonas entomophila PS-PJH: 1-aminocyclopropane-1-carboxylate + H2O -> 2-oxobutanoate + NH3 [Kamala-Kannan 2010]

Protein in Azospirillum lipoferum AZm5: E0Y9H8 [Esquivel-Cote 2010]
Substrates and products in Azospirillum lipoferum AZm5: 1-aminocyclopropane-1-carboxylate + H2O -> 2-oxobutanoate + NH3 [Esquivel-Cote 2010]

Protein in Methylobacterium radiotolerans COLR1: B9W0P4 [Chinnadurai 2009]
Substrates and products in Methylobacterium radiotolerans COLR1: 1-aminocyclopropane-1-carboxylate + H2O -> 2-oxobutanoate + NH3 [Chinnadurai 2009]

Protein in Methylobacterium sp. WP1 / Pseudomonas fluorescens Pf1: studied in [Chinnadurai 2009]
Substrates and products in Methylobacterium sp. WP1 / Pseudomonas fluorescens Pf1: 1-aminocyclopropane-1-carboxylate + H2O -> 2-oxobutanoate + NH3 [Chinnadurai 2009]

Protein in Enterobacter cancerogenus MSA2 / Enterobacter cloacae MSA1: recovered from the rhizosphere of Jatropha sp., gene acdS [Jha 2012]
Natural substrates and products in Enterobacter cancerogenus MSA2 / Enterobacter cloacae MSA1: 1-aminocyclopropane-1-carboxylate + H2O -> 2-oxobutanoate + NH3 [Jha 2012]

Protein in Methylobacterium nodulans ORS 2060: acdS (B8IP05) [Fedorov 2013]
Natural substrates and products in Methylobacterium nodulans ORS 2060: 1-aminocyclopropane-1-carboxylate + H2O -> 2-oxobutanoate + NH3 [Fedorov 2013]

Protein in Methylobacterium radiotolerans JCM 2831: acdS (B1M5C5) [Fedorov 2013]
Natural substrates and products in Methylobacterium radiotolerans JCM 2831: 1-aminocyclopropane-1-carboxylate + H2O -> 2-oxobutanoate + NH3 [Fedorov 2013]

Protein in Variovorax guangxiensis ACCC 05911 / Variovorax guangxiensis DSM 27352 / Variovorax guangxiensis GXGD002: sp. nov., isolated from rhizosphere of banana plants cultivated in Guangxi province, China [Gao 2015]
Natural substrates and products in Variovorax guangxiensis ACCC 05911 / Variovorax guangxiensis DSM 27352 / Variovorax guangxiensis GXGD002: 1-aminocyclopropane-1-carboxylate + H2O -> 2-oxobutanoate + NH3 [Gao 2015]

Protein in Bacillus cereus ATCC 14579 / Bacillus cereus DSM 31 / Bacillus cereus JCM 2152 / Bacillus cereus NBRC 15305 / Bacillus cereus NCIMB 9373 / Bacillus cereus NRRL B-3711: BC_3216 (Q81BE9) [Singh 2015]
Natural substrates and products in Bacillus cereus ATCC 14579 / Bacillus cereus DSM 31 / Bacillus cereus JCM 2152 / Bacillus cereus NBRC 15305 / Bacillus cereus NCIMB 9373 / Bacillus cereus NRRL B-3711: 1-aminocyclopropane-1-carboxylate + H2O -> 2-oxobutanoate + NH3 [Singh 2015]

Protein in Francisella tularensis subsp. holarctica OSU18: A0A0B6CW37 [Singh 2015]
Natural substrates and products in Francisella tularensis subsp. holarctica OSU18: 1-aminocyclopropane-1-carboxylate + H2O -> 2-oxobutanoate + NH3 [Singh 2015]

Protein in Empedobacter brevis ATCC 43319: EB1_29450 (A0A511NK22) [Gontia-Mishra 2017]
Natural substrates and products in Empedobacter brevis ATCC 43319: 1-aminocyclopropane-1-carboxylate + H2O -> 2-oxobutanoate + NH3 [Gontia-Mishra 2017]

Protein in Pokkaliibacter plantistimulans 228 / Pokkaliibacter plantistimulans DSM 28732 / Pokkaliibacter plantistimulans L1E11 / Pokkaliibacter plantistimulans L1E4 / Pokkaliibacter plantistimulans MCC 2992: sp. nov., isolated as 1-aminocyclopropane-1-carboxylate (ACC) deaminase expressing rhizobacterium from crops cultivated in saline affected coastal agro-ecosystems of Kerala, India [Krishnan 2018]
Natural substrates and products in Pokkaliibacter plantistimulans 228 / Pokkaliibacter plantistimulans DSM 28732 / Pokkaliibacter plantistimulans L1E11 / Pokkaliibacter plantistimulans L1E4 / Pokkaliibacter plantistimulans MCC 2992: 1-aminocyclopropane-1-carboxylate + H2O -> 2-oxobutanoate + NH3 [Krishnan 2018]

Protein in Enterobacter cloacae CAL3: studied in [Penrose 2001]

Protein in Enterobacter cloacae UW4: studied in [Grichko 2000]

Protein in Rhodococcus sp. Fp2: inoculation of Pisum sativum [Safronova 2006]

Protein in no activity in Methylobacterium sp. / no activity in Methylobacterium sp. CBMB120: studied in [Madhaiyan 2007b]

Protein in no activity in Burkholderia ambifaria / no activity in Burkholderia tropica: studied in [Onofre-Lemus 2009]

Protein in no activity in Agrobacterium tumefaciens: studied in [Hao 2010]

Protein in no activity in Azospirillum brasilense: studied in [Esquivel-Cote 2010]

Protein in Agrobacterium tumefaciens D3: an avirulent strain, gene acdS [Hao 2011]

Protein in Methylobacterium brachiatum B0021: A0A346M1A9 [Ekimova 2018]

Protein in Methylobacterium fujisawaense 0-31: A0A346M1B0 [Ekimova 2018]

Protein in Methylobacterium goesingense iEII3: A0A2H4NI51 [Ekimova 2018]

Protein in Methylobacterium gregans 002-074: A0A2H4NI69 [Ekimova 2018]

Protein in Methylobacterium longum 440: A0A2H4NI68 [Ekimova 2018]

Protein in Methylobacterium marchantiae JT1: A0A2H4NI67 [Ekimova 2018]

Protein in Methylobacterium mesophilicum A47: A0A2H4NI93 [Ekimova 2018]

Protein in Methylobacterium tardum RB677: A0A346M1B1 [Ekimova 2018]

Protein in Variovorax paradoxus 5C-2: studied in [Wang 2016]

References:
[Penrose 1997] Penrose, D.M.; Glick, B.R. Enzymes that regulate ethylene levels - 1-aminocyclopropane-1-carboxylic acid (ACC) deaminase, ACC synthase and ACC oxidase (1997), Indian J. Exp. Biol., 35, 1-17.
[Penrose 2001] Penrose, D.M.; Moffatt, B.A.; Glick, B.R. Determination of 1-aminocycopropane-1-carboxylic acid (ACC) to assess the effects of ACC deaminase-containing bacteria on roots of canola seedlings (2001), Can. J. Microbiol., 47, 77-80.
[Ma 2003a] Ma, W.; Sebestianova, S.B.; Sebestian, J.; Burd, G.I.; Guinel, F.C.; Glick, B.R. Prevalence of 1-aminocyclopropane-1-carboxylate deaminase in Rhizobium spp (2003), Antonie van Leeuwenhoek, 83, 285-291.
[Belimov 2002] Belimov, A.A.; Safronova, V.I.; Mimura, T. Response of spring rape (Brassica napus var. oleifera L.) to inoculation with plant growth promoting rhizobacteria containing 1-aminocyclopropane-1-carboxylate deaminase depends on nutrient status of the plant (2002), Can. J. Microbiol., 48, 189-199.
[Penrose 2003] Penrose, D.M.; Glick, B.R. Methods for isolating and characterizing ACC deaminase-containing plant growth-promoting rhizobacteria (2003), Physiol. Plant., 118, 10-15.
[Grichko 2000] Grichko, V.P.; Filby, B.; Glick, B.R. Increased ability of transgenic plants expressing the bacterial enzyme ACC deaminase to accumulate Cd, Co, Cu, Ni, Pb, and Zn (2000), J. Biotechnol., 81, 45-53.
[Safronova 2006] Safronova, V.I.; Stepanok, V.V.; Engqvist, G.L.; Alekseyev, Y.V.; Belimov, A.A. Root-associated bacteria containing 1-aminocyclopropane-1-carboxylate deaminase improve growth and nutrient uptake by pea genotypes cultivated in cadmium supplemented soil (2006), Biol. Fertil. Soils, 42, 267-272.
[Prigent-Combaret 2008] Prigent-Combaret, C. ; Blaha, D.; Pothier, J.F. ; Vial, L.; Poirier, M.-A. ; Wisniewski-Dye, F.; Moenne-Loccoz, Y. Physical organization and phylogenetic analysis of acdR as leucine responsive regulator of the 1-aminocyclopropane-1-carboxylate deaminase gene acdS in phytobeneficial Azospirillum lipoferum 4B and other Proteobacteria (2008), FEMS Microbiol. Ecol., 2008, 1-18.
[Shaharoona 2007] Shaharoona, B.; Arshad, M.; Khalid, A. Differential response of etiolated pea seedlings to inoculation with Rhizobacteria capable of utilizing 1-aminocyclopropane-1-carboxylate or L-methionine (2007), J. Microbiol., 45, 15-20.
[Madhaiyan 2007b] Madhaiyan, M.; Poonguzhali, S.; Sa, T. Characterization of 1-aminocyclopropane-1-carboxylate (ACC) deaminase containing Methylobacterium oryzae and interactions with auxins and ACC regulation of ethylene in canola (Brassica campestris) (2007), Planta, 226, 867-876.
[Gamalero 2008] Gamalero, E.; Berta, G.; Massa, N.; Glick, B.R.; Lingua, G. Synergistic interactions between the ACC deaminase-producing bacterium Pseudomonas putida UW4 and the AM fungus Gigaspora rosea positively affect cucumber plant growth (2008), FEMS Microbiol. Ecol., 64, 459-467.
[Onofre-Lemus 2009] Onofre-Lemus, J.; Hernandez-Lucas, I.; Girard, L.; Caballero-Mellado, J. ACC (1-aminocyclopropane-1-carboxylate) deaminase activity, a widespread trait in Burkholderia species, and its growth-promoting effect on tomato plants (2009), Appl. Environ. Microbiol., 75, 6581-6590.
[Shahzad 2010] Shahzad, S.; Khalid, A.; Arshad, M.; Tahir, J.; Mahmood, T. Improving nodulation, growth and yield of Cicer arietinum L. through bacterial ACC-deaminase induced changes in root architecture (2010), Eur. J. Soil Biol., 46, 342-347.
[Viterbo 2010] Viterbo, A.; Landau, U.; Kim, S.; Chernin, L.; Chet, I. Characterization of ACC deaminase from the biocontrol and plant growth-promoting agent Trichoderma asperellum T203 (2010), FEMS Microbiol. Lett., 305, 42-48.
[Hao 2010] Hao, Y.; Charles, T.C.; Glick, B.R. ACC deaminase increases the Agrobacterium tumefaciens-mediated transformation frequency of commercial canola cultivars (2010), FEMS Microbiol. Lett., 307, 185-190.
[Kamala-Kannan 2010] Kamala-Kannan, S.; Lee, K.J.; Park, S.M.; Chae, J.C.; Yun, B.S.; Lee, Y.H.; Park, Y.J.; Oh, B.T. Characterization of ACC deaminase gene in Pseudomonas entomophila strain PS-PJH isolated from the rhizosphere soil (2010), J. Basic Microbiol., 50, 200-205.
[Esquivel-Cote 2010] Esquivel-Cote, R.; Ramํrez-Gama, R.; Tsuzuki-Reyes, G.; Orozco-Segovia, A.; Huante, P. Azospirillum lipoferum strain AZm5 containing 1-aminocyclopropane-1-carboxylic acid deaminase improves early growth of tomato seedlings under nitrogen deficiency (2010), Plant Soil, 337, 65-75.
[Chinnadurai 2009] Chinnadurai, C.; Balachandar, D.; Sundaram, S. Characterization of 1-aminocyclopropane-1-carboxylate deaminase producing methylobacteria from phyllosphere of rice and their role in ethylene regulation (2009), World J. Microbiol. Biotechnol., 25, 1403-1411.
[Hao 2011] Hao, Y.; Charles, T.C.; Glick, B.R. ACC deaminase activity in avirulent Agrobacterium tumefaciens D3 (2011), Can. J. Microbiol., 57, 278-286.
[Jha 2012] Jha, C.K.; Annapurna, K.; Saraf, M. Isolation of Rhizobacteria from Jatropha curcas and characterization of produced ACC deaminase (2012), J. Basic Microbiol., 52, 285-295.
[Siddikee 2011] Siddikee, M.A.; Glick, B.R.; Chauhan, P.S.; Yim, W.; Sa, T. Enhancement of growth and salt tolerance of red pepper seedlings (Capsicum annuum L.) by regulating stress ethylene synthesis with halotolerant bacteria containing 1-aminocyclopropane-1-carboxylic acid deaminase activity (2011), Plant Physiol. Biochem., 49, 427-434.
[Fedorov 2013] Fedorov, D.N.; Ekimova, G.A.; Doronina, N.V.; Trotsenko, Y.A. 1-Aminocyclopropane-1-carboxylate (ACC) deaminases from Methylobacterium radiotolerans and Methylobacterium nodulans with higher specificity for ACC (2013), FEMS Microbiol. Lett., 343, 70-76.
[Nascimento 2014] Nascimento, F.; Rossi, M.; Soares, C.; McConkey, B.; Glick, B. New insights into 1-aminocyclopropane-1-carboxylate (ACC) deaminase phylogeny, evolution and ecological significance (2014), PLoS ONE, 9, e99168.
[Ekimova 2018] Ekimova, G.; Fedorov, D.; Tani, A.; Doronina, N.; Trotsenko, Y. Distribution of 1-aminocyclopropane-1-carboxylate deaminase and d-cysteine desulfhydrase genes among type species of the genus Methylobacterium (2018), Antonie van Leeuwenhoek, 111, 1723-1734 .
[Gao 2015] Gao, J.; Yuan, M.; Wang, X.; Qiu, T.; Li, J.; Liu, H.; Li, X.; Chen, J.; Sun, J. Variovorax guangxiensis sp. nov., an aerobic, 1-aminocyclopropane-1-carboxylate deaminase producing bacterium isolated from banana rhizosphere (2015), Antonie van Leeuwenhoek, 107, 65-72 .
[Wang 2016] Wang, Q.; Dodd, I.; Belimov, A.; Jiang, F. Rhizosphere bacteria containing 1-aminocyclopropane-1-carboxylate deaminase increase growth and photosynthesis of pea plants under salt stress by limiting Na+ accumulation (2016), Funct. Plant Biol., 43, 161-172 .
[Singh 2015] Singh, S.; Yadav, S.; Mishra, P.; Maurya, R.; Rana, V.; Yadav, A.; Singh, A.; Ram, G.; Ramteke, P. Comparative analysis of 1-aminocyclopropane-1-carboxylate (ACC) deaminase in selected plant growth promoting rhizobacteria (PGPR) (2015), J. Pure Appl. Microbiol., 9, 1587-1596 .
[Ekimova 2015] Ekimova, G.; Fedorov, D.; Doronina, N.; Trotsenko, Y. 1-Aminocyclopropane-1-carboxylate deaminase of the aerobic facultative methylotrophic actinomycete Amycolatopsis methanolica 239 (2015), Microbiology, 84, 584-586 .
[Gamalero 2017] Gamalero, E.; Marzachi, C.; Galetto, L.; Veratti, F.; Massa, N.; Bona, E.; Novello, G.; Glick, B.; Ali, S.; Cantamessa, S.; D'Agostino, G.; Berta, G. An 1-aminocyclopropane-1-carboxylate (ACC) deaminase-expressing endophyte increases plant resistance to flavescence Doree phytoplasma infection (2017), Plant Biosyst., 151, 331-340 .
[Gontia-Mishra 2017] Gontia-Mishra, I.; Sapre, S.; Kachare, S.; Tiwari, S. Molecular diversity of 1-aminocyclopropane-1-carboxylate (ACC) deaminase producing PGPR from wheat (Triticum aestivum L.) rhizosphere (2017), Plant Soil, 414, 213-227 .
[Krishnan 2018] Krishnan, R.; Lang, E.; Midha, S.; Patil, P.B.; Rameshkumar, N. Isolation and characterization of a novel 1-aminocyclopropane-1-carboxylate (ACC) deaminase producing plant growth promoting marine Gammaproteobacteria from crops grown in brackish environments. Proposal for Pokkaliibacter plantistimulans gen. nov., sp. n (2018), Syst. Appl. Microbiol., 41, 570-580 .
[Pramanik 2022] Pramanik, K.; Mandal, N.C. Structural heterogeneity assessment among the isoforms of fungal 1-aminocyclopropane-1-carboxylic acid (ACC) deaminase a comparative in silico perspective (2022), J. Genet. Eng. Biotechnol., 20, 18.